A scenario is the conversion of a defined substrate into a defined product. Each reaction list is pooled over the scenarios named above it and their alternative paths, so a single conversion may use only some of its reactions.

Scenarios: FMN to FAD; GTP and Ribulose5P to Riboflavin; Riboflavin to FMN
  3 H2O + GTP => PPi + Formate + 2 H+ + 2,5-Diamino-6-(5'-phosphoribosylamino)-4-pyrimidineone (EC 3.5.4.25)
  H2O + H+ + 2,5-Diamino-6-(5'-phosphoribosylamino)-4-pyrimidineone => NH3 + 5-Amino-6--5-phosphoribosylaminouracil (EC 3.5.4.26)
  NADP + 5-Amino-6--5-phosphoribitylaminouracil <=> NADPH + H+ + 5-Amino-6--5-phosphoribosylaminouracil (EC 1.1.1.193)
  O2 + Gallate => H2O + H+ + 2-Pyrone-4,6-dicarboxylate (EC 1.13.11.3)
  H2O + 5-Amino-6--5-phosphoribitylaminouracil => Phosphate + 4--1-D-Ribitylamino-5-aminouracil (EC 3.1.3.-, 3.1.3.104)
  4--1-D-Ribitylamino-5-aminouracil + 3-4-dihydroxy-2-butanone4-phosphate => 2 H2O + Phosphate + 6-7-Dimethyl-8--1-D-ribityllumazine (EC 2.5.1.78)
  2 6-7-Dimethyl-8--1-D-ribityllumazine => Riboflavin + 4--1-D-Ribitylamino-5-aminouracil (EC 2.5.1.9)
  ATP + Riboflavin <=> ADP + FMN + H+ (EC 2.7.1.26)
  ATP + FMN + H+ <=> PPi + FAD (EC 2.7.7.2)
  D-Ribulose5-phosphate => Formate + H+ + 3-4-dihydroxy-2-butanone4-phosphate (EC 4.1.99.12)

Name of this SEED subsystem: Riboflavin, FMN and FAD metabolism